MetaCyc pathway: phosphatidylethanolamine biosynthesis I

27 reactions in ModelSEED biochemistry, ordered through shared intermediates.

1. rxn20569 | CDP-diacylglycerol:L-serine 3-sn-phosphatidyltransferase | L-Serine + CDPDIACYLGLYCEROL <=> CMP + H+ + L-1-PHOSPHATIDYL-SERINE | EC 2.7.8.8
2. rxn20567 | phosphatidylserine decarboxylase | H+ + L-1-PHOSPHATIDYL-SERINE <=> CO2 + L-1-PHOSPHATIDYL-ETHANOLAMINE | EC 4.1.1.65
3. rxn36960 | phosphatidylserine decarboxylase | H+ + 1-Hexadecanoyl-2-(9Z-octadecenoyl)-sn-glycero-3-phosphoserine => CO2 + 1-Hexadecanoyl-2-(9Z-octadecenoyl)-sn-glycero-3-phosphoethanolamine | EC 4.1.1.65
4. rxn36961 | phosphatidylserine decarboxylase | H+ + 1-16:0-2-18:2-phosphatidylserine => CO2 + 1-16:0-2-18:2-phosphatidylethanolamine | EC 4.1.1.65
5. rxn36962 | phosphatidylserine decarboxylase | H+ + 1-16:0-2-18:3-phosphatidylserine => CO2 + 1-16:0-2-18:3-phosphatidylethanolamine | EC 4.1.1.65
6. rxn36963 | phosphatidylserine decarboxylase | H+ + 1-(9Z-hexadecenoyl)-2-(9Z,12Z,15Z-octadecatrienoyl)-sn-glycero-3-phosphoserine => CO2 + 1-(9Z-hexadecenoyl)-2-(9Z,12Z,15Z-octadecatrienoyl)-sn-glycero-3-phosphoethanolamine | EC 4.1.1.65
7. rxn36964 | phosphatidylserine decarboxylase | H+ + 1-18:0-2-18:1-phosphatidylserine => CO2 + 1-18:0-2-18:1-phosphatidylethanolamine | EC 4.1.1.65
8. rxn36965 | phosphatidylserine decarboxylase | H+ + 1-18:0-2-18:2-phosphatidylserine => CO2 + 1-18:0-2-18:2-phosphatidylethanolamine | EC 4.1.1.65
9. rxn36966 | phosphatidylserine decarboxylase | H+ + 1-18:0-2-18:3-phosphatidylserine => CO2 + 1-18:0-2-18:3-phosphatidylethanolamine | EC 4.1.1.65
10. rxn36967 | phosphatidylserine decarboxylase | H+ + 1-(9Z-octadecenoyl)-2-(9Z,12Z-octadecadienoyl)-sn-glycero-3-phosphoserine => CO2 + 1-(9Z-octadecenoyl)-2-(9Z,12Z-octadecadienoyl)-sn-glycero-3-phosphoethanolamine | EC 4.1.1.65
11. rxn36968 | phosphatidylserine decarboxylase | H+ + 1,2-(9Z,12Z,15Z-octadecatrienoyl)-sn-glycero-3-phosphoserine => CO2 + 1,2-(9Z,12Z,15Z-octadecatrienoyl)-sn-glycero-3-phosphoethanolamine | EC 4.1.1.65
12. rxn36969 | phosphatidylserine decarboxylase | H+ + 1-20:0-2-18:2-phosphatidylserine => CO2 + 1-20:0-2-18:2-phosphatidylethanolamine | EC 4.1.1.65
13. rxn36970 | phosphatidylserine decarboxylase | H+ + 1-(11Z-eicosenoyl)-2-(9Z,12Z-octadecadienoyl)-sn-glycero-3-phosphoserine => CO2 + 1-(11Z-eicosenoyl)-2-(9Z,12Z-octadecadienoyl)-sn-glycero-3-phosphoethanolamine | EC 4.1.1.65
14. rxn36971 | phosphatidylserine decarboxylase | H+ + 1-20:0-2-18:3-phosphatidylserine => CO2 + 1-20:0-2-18:3-phosphatidylethanolamine | EC 4.1.1.65
15. rxn36972 | phosphatidylserine decarboxylase | H+ + 1-(11Z-eicosenoyl)-2-(9Z,12Z,15Z-octadecadienoyl)-sn-glycero-3-phosphoserine => CO2 + 1-(11Z-eicosenoyl)-2-(9Z,12Z,15Z-octadecatrienoyl)-sn-glycero-3-phosphoethanolamine | EC 4.1.1.65
16. rxn36973 | phosphatidylserine decarboxylase | H+ + 1-(11Z,14Z-eicosadienoyl)-2-(9Z,12Z-octadecatrienoyl)-sn-glycero-3-phosphoserine => CO2 + 1-(11Z,14Z-eicosadienoyl)-2-(9Z,12Z-octadecadienoyl)-sn-glycero-3-phosphoethanolamine | EC 4.1.1.65
17. rxn36974 | phosphatidylserine decarboxylase | H+ + 1-(11Z,14Z-eicosadienoyl)-2-(9Z,12Z,15Z-octadecadienoyl)-sn-glycero-3-phosphoserine => CO2 + 1-(11Z,14Z-eicosadienoyl)-2-(9Z,12Z,15Z-octadecatrienoyl)-sn-glycero-3-phosphoethanolamine | EC 4.1.1.65
18. rxn36975 | phosphatidylserine decarboxylase | H+ + 1-(11Z,14Z,17Z-eicosatrienoyl)-2-(9Z,12Z,15Z-octadecadienoyl)-sn-glycero-3-phosphoserine => CO2 + 1-(11Z,14Z,17Z-eicosatrienoyl)-2-(9Z,12Z,15Z-octadecatrienoyl)-sn-glycero-3-phosphoethanolamine | EC 4.1.1.65
19. rxn36976 | phosphatidylserine decarboxylase | H+ + 1-22:0-2-18:3-phosphatidylserine => CO2 + 1-22:0-2-18:3-phosphatidylethanolamine | EC 4.1.1.65
20. rxn36977 | phosphatidylserine decarboxylase | H+ + 1-24:0-2-18:2-phosphatidylserine => CO2 + 1-24:0-2-18:2-phosphatidylethanolamine | EC 4.1.1.65
21. rxn36978 | phosphatidylserine decarboxylase | H+ + 1-24:0-2-18:3-phosphatidylserine => CO2 + 1-24:0-2-18:3-phosphatidylethanolamine | EC 4.1.1.65
22. rxn36979 | phosphatidylserine decarboxylase | H+ + 1-(15Z-tetracosenoyl)-2-(9Z,12Z-octadecadienoyl)-sn-glycero-3-phosphoserine => CO2 + 1-(15Z-tetracosenoyl)-2-(9Z,12Z-octadecadienoyl)-sn-glycero-3-phosphoethanolamine | EC 4.1.1.65
23. rxn36980 | phosphatidylserine decarboxylase | H+ + 1-(15Z-tetracosenoyl)-2-(9Z,12Z,15Z-octadecadienoyl)-sn-glycero-3-phosphoserine => CO2 + 1-(15Z-tetracosenoyl)-2-(9Z,12Z,15Z-octadecatrienoyl)-sn-glycero-3-phosphoethanolamine | EC 4.1.1.65
24. rxn37004 | CDP-diacylglycerol:L-serine 3-sn-phosphatidyltransferase | L-Serine + CDP-1,2-dioctadecanoylglycerol <=> CMP + H+ + phosphatidylserine (dioctadecanoyl, n-C18:0) | EC 2.7.8.8
25. rxn36958 | phosphatidylserine decarboxylase | H+ + phosphatidylserine (dioctadecanoyl, n-C18:0) => CO2 + phosphatidylethanolamine (dioctadecanoyl, n-C18:0) | EC 4.1.1.65
26. rxn37005 | CDP-diacylglycerol:L-serine 3-sn-phosphatidyltransferase | L-Serine + CDP-1,2-dipalmitoylglycerol <=> CMP + H+ + 1,2-dipalmitoyl-phosphatidylserine | EC 2.7.8.8
27. rxn36959 | phosphatidylserine decarboxylase | H+ + 1,2-dipalmitoyl-phosphatidylserine => CO2 + 1,2-dipalmitoyl-phosphatidyl-ethanolamine | EC 4.1.1.65

Classes: Cardiolipin Biosynthesis; Phosphatidylethanolamine Biosynthesis; Phospholipid Biosynthesis; Fatty Acid and Lipid Biosynthesis

Contained in: cardiolipin and phosphatidylethanolamine biosynthesis (Xanthomonas); superpathway of phospholipid biosynthesis I (bacteria); superpathway of phospholipid biosynthesis II (plants)